Clustered protocadherins
Organism: Homo sapiens
Source: HGNC, mainclass

Members (54):
1. PCDHA1, PCDHA10, PCDHA11, PCDHA12, PCDHA13, PCDHA2, PCDHA3, PCDHA4, PCDHA5, PCDHA6, PCDHA7, PCDHA8, PCDHA9, PCDHAC1, PCDHAC2, PCDHB1, PCDHB10, PCDHB11, PCDHB12, PCDHB13, PCDHB14, PCDHB15, PCDHB16, PCDHB18P, PCDHB2, PCDHB3, PCDHB4, PCDHB5, PCDHB6, PCDHB7, PCDHB8, PCDHB9, PCDHGA1, PCDHGA10, PCDHGA11, PCDHGA12, PCDHGA2, PCDHGA3, PCDHGA4, PCDHGA5, PCDHGA6, PCDHGA7, PCDHGA8, PCDHGA9, PCDHGB1, PCDHGB2, PCDHGB3, PCDHGB4, PCDHGB5, PCDHGB6
2. PCDHGB7, PCDHGC3, PCDHGC4, PCDHGC5